Organism: Homo sapiens

Regulation collected from pathway and interaction resources:
- E2F4 (Transcription factor E2F4) represses transcription of [this gene product] [ORegAnno, PAZAR, DoRothEA confidence A; PMID 22951020]
- FOXP3 (Forkhead box protein P3) regulates transcription of [this gene product] [HTRIdb; PMID 20554955]
- Binding partners, no direction known: GADD45G [HPRD, SPIKE; PMID 15383276, 16713569]; NFKBIL1 [HINT, InnateDB, SPIKE; PMID 17353931, 33961781, 17145710]; RNPS1 [HINT, IntAct, SPIKE; PMID 17353931, 33961781, 17145710]; SRPK1 [HINT, InnateDB, IntAct; PMID 23602568, 33961781]; SRPK2 [HINT, InnateDB, IntAct; PMID 23602568, 32707033, 33961781, 34133714]; SRSF6 [HINT, HuRI; PMID 33961781]; SRSF7 [HINT, HuRI; PMID 33961781]; TCERG1 [HPRD, SPIKE; PMID 15383276, 16713569]

Intercellular roles and location: intracellular

Target: LUC7L
Identifier: Q9NQ29
Protein name: Putative RNA-binding protein Luc7-like 1